Reaction: C80 Medium chain length phenyl Polyhydroxyalkanoate (MNXM1092055) + H2O (WATER) = Pre existent Polyhydroxyalkanoate granule (MNXM1092425) + 3 Hydroxy 8 phenyloctanoic acid (MNXM1092461)
Not balanced or not checked.

The same reaction in each source database:
- BiGG: H+ + Pre existent Polyhydroxyalkanoate granule + 3 Hydroxy 8 phenyloctanoic acid = H2O H2O + C80 Medium chain length phenyl Polyhydroxyalkanoate

Names: Poly 3 hydroxyalkanoate depolymerase Phenyl C80

Source identifiers: BiGG PHADPCP80
MetaNetX MNXR160602
